Mycotoxin biosynthesis: steps and enzymes across species (part 2 of 2)

Class: Mycotoxin biosynthesis. Curated in 79 organisms.

- Trans-enoyl reductase fsdC (EC 1.-.-.-), 1 protein
- Methyltransferase fsdD (EC 2.1.1.-), 1 protein
- Cytochrome P450 monooxygenase fsdH (EC 1.-.-.-), 1 protein
- Prenyltransferase fsdK (EC 2.5.1.-), 1 protein
- Fusaridione A synthetase fsdS (EC 2.3.1.-, 6.3.2.-), 1 protein
- Diels-Alderase (EC 5.5.1.-), 1 protein: (5S)-3-[(2E,6R,8E,10E,12E)-2,6-dimethyltetradeca-2,8,10,12-tetraenoyl]-5-(hydroxymethyl)pyrrolidine-2,4-dione = trichosetin
- Trans-enoyl reductase (EC 1.-.-.-), 1 protein: L-serine + 7 malonyl-CoA + acetyl-CoA + 2 S-adenosyl-L-methionine + 8 NADPH + ATP + 11 H(+) = (5S)-3-[(2E,6R,8E,10E,12E)-2,6-dimethyltetradeca-2,8,10,12-tetraenoyl]-5-(hydroxymethyl)pyrrolidine-2,4-dione + AMP + 2 S-adenosyl-L-homocysteine + 7 CO2 + diphosphate + 8 NADP(+) + 8 CoA + 6 H2O
- Trichosetin synthetase PKS-NRPS1 (EC 2.3.1.-, 6.3.2.-), 1 protein: L-serine + 7 malonyl-CoA + acetyl-CoA + 2 S-adenosyl-L-methionine + 8 NADPH + ATP + 11 H(+) = (5S)-3-[(2E,6R,8E,10E,12E)-2,6-dimethyltetradeca-2,8,10,12-tetraenoyl]-5-(hydroxymethyl)pyrrolidine-2,4-dione + AMP + 2 S-adenosyl-L-homocysteine + 7 CO2 + diphosphate + 8 NADP(+) + 8 CoA + 6 H2O
- Cytochrome P450 monooxygenase etpB (EC 1.-.-.-), 1 protein
- Cytochrome P450 monooxygenase etpC (EC 1.-.-.-), 1 protein
- Cytochrome P450 monooxygenase etpE (EC 1.-.-.-), 1 protein
- Glutathione S-transferase etpG (EC 2.5.1.18), 1 protein: RX + glutathione = an S-substituted glutathione + a halide anion + H(+)
- Aminotransferase etpI (EC 2.6.1.-), 1 protein
- Gamma-glutamyl cyclotransferase etpK (EC 4.3.2.9), 1 protein: an alpha-(gamma-L-glutamyl)-L-amino acid = 5-oxo-L-proline + an L-alpha-amino acid
- O-methyltransferase etpM (EC 2.1.1.-), 1 protein
- N-methyltransferase etpN (EC 2.1.1.-), 1 protein
- Nonribosomal peptide synthetase etpP (EC 6.3.2.-), 1 protein
- Thioredoxin reductase etpT (EC 1.8.1.-), 1 protein
- Terpene cyclase janB (EC 4.2.3.-), 1 protein
- Prenyltransferase janC (EC 2.5.1.-), 1 protein
- Aromatic prenyltransferase janD (EC 2.5.1.-), 1 protein
- FAD-dependent monooxygenase janM (EC 1.-.-.-), 1 protein
- Cytochrome P450 monooxygenase janP (EC 1.-.-.-), 1 protein
- Cytochrome P450 monooxygenase janQ (EC 1.-.-.-), 1 protein
- O-acetyltransferase PaAT-1 (EC 2.3.1.-), 1 protein
- O-acetyltransferase PaAT-2 (EC 2.3.1.-), 1 protein
- O-glycosyltransferase PaGT (EC 2.4.1.-), 1 protein
- O-methyltransferase PaMT (EC 2.1.1.-), 1 protein
- Fusicoccadiene 8-ol C-16-hydroxylase (EC 1.1.1.-), 1 protein
- Fusicocca-1,10(14)-diene-8beta,16-diol C-9 hydroxylase (EC 1.-.-.-), 1 protein
- Fusicoccin H C-9 hydroxylase (EC 1.-.-.-), 1 protein
- Dideacetyl fusicoccin A C-19 hydroxylase (EC 1.-.-.-), 1 protein
- O-glucose prenyltransferase PaPT (EC 2.5.1.-), 1 protein
- Alpha-ketoglutarate-dependent dioxygenase fc-dox (EC 1.14.11.-), 1 protein
- Short-chain dehydrogenase/reductase (EC 1.1.1.-), 1 protein
- Polyketide synthase-nonribosomal peptide synthetase ffsA (EC 2.3.1.-, 6.3.2.-), 1 protein
- Trans-enoyl reductase ffsC (EC 1.-.-.-), 1 protein
- Cytochrome P450 monooxygenase ffsD (EC 1.-.-.-), 1 protein
- Hydrolase ffsE (EC 3.7.1.-), 1 protein
- Diels-Alderase ffsF (EC 5.5.1.-), 1 protein
- Short-chain dehydrogenase/reductase ffsI (EC 1.1.1.-), 1 protein
- FAD-linked oxidoreductase ffsJ (EC 1.-.-.-), 1 protein
- Hybrid PKS-NRPS synthetase fsa1 (EC 2.3.1.-, 6.3.2.-), 1 protein: L-serine + 7 malonyl-CoA + acetyl-CoA + 2 S-adenosyl-L-methionine + 8 NADPH + ATP + 11 H(+) = (5S)-3-[(2E,6R,8E,10E,12E)-2,6-dimethyltetradeca-2,8,10,12-tetraenoyl]-5-(hydroxymethyl)pyrrolidine-2,4-dione + AMP + 2 S-adenosyl-L-homocysteine + 7 CO2 + diphosphate + 8 NADP(+) + 8 CoA + 6 H2O
- Trans-enoyl reductase fsa3 (EC 1.-.-.-), 1 protein: L-serine + 7 malonyl-CoA + acetyl-CoA + 2 S-adenosyl-L-methionine + 8 NADPH + ATP + 11 H(+) = (5S)-3-[(2E,6R,8E,10E,12E)-2,6-dimethyltetradeca-2,8,10,12-tetraenoyl]-5-(hydroxymethyl)pyrrolidine-2,4-dione + AMP + 2 S-adenosyl-L-homocysteine + 7 CO2 + diphosphate + 8 NADP(+) + 8 CoA + 6 H2O
- Methyltransferase fsa4 (EC 2.1.1.-), 1 protein
- Fumitremorgin C synthase ftmE (EC 1.14.19.71), 1 protein: tryprostatin A + reduced [NADPH--hemoprotein reductase] + O2 = fumitremorgin C + oxidized [NADPH--hemoprotein reductase] + 2 H2O + H(+)
- Fumitremorgin C monooxygenase ftmG (EC 1.14.14.119), 1 protein: fumitremorgin C + 2 reduced [NADPH--hemoprotein reductase] + 2 O2 = 12alpha,13alpha-dihydroxyfumitremorgin C + 2 oxidized [NADPH--hemoprotein reductase] + 2 H2O + 2 H(+)
- Verruculogen prenyltransferase ftmPT3 (EC 2.5.1.107), 1 protein: verruculogen + dimethylallyl diphosphate = fumitremorgin A + diphosphate
- Tryprostatin B synthase ftmB (EC 2.5.1.106, 3.4.11.17), 1 protein: brevianamide F + dimethylallyl diphosphate = tryprostatin B + diphosphate; an N-terminal L-tryptophanyl-L-alpha-aminoacyl-[peptide] + H2O = an N-terminal L-alpha-aminoacyl-[peptide] + L-tryptophan
- 6-hydroxytryprostatin B O-methyltransferase ftmD (EC 2.1.1.293), 1 protein: 6-hydroxytryprostatin B + S-adenosyl-L-methionine = tryprostatin A + S-adenosyl-L-homocysteine + H(+)
- Cytochrome P450 monooxygenase gliC (EC 1.-.-.-), 1 protein
- Cytochrome P450 monooxygenase gliF (EC 1.-.-.-), 1 protein
- Glutathione S-transferase gliG (EC 2.5.1.18), 1 protein: RX + glutathione = an S-substituted glutathione + a halide anion + H(+)
- Probable aminotransferase gliI (EC 2.6.1.-), 1 protein
- Dipeptidase gliJ (EC 3.4.13.19), 1 protein: an L-aminoacyl-L-amino acid + H2O = 2 an L-alpha-amino acid
- Gamma-glutamyl cyclotransferase gliK (EC 4.3.2.9), 1 protein: an alpha-(gamma-L-glutamyl)-L-amino acid = 5-oxo-L-proline + an L-alpha-amino acid
- O-methyltransferase gliM (EC 2.1.1.-), 1 protein
- N-methyltransferase gliN (EC 2.1.1.-), 1 protein
- Nonribosomal peptide synthetase gliP (EC 6.3.2.-), 1 protein
- Thioredoxin reductase gliT (EC 1.8.1.-), 1 protein
- Protostadienol synthase helA (EC 5.4.99.32), 1 protein: (S)-2,3-epoxysqualene = (17Z)-protosta-17(20),24-dien-3beta-ol
- Cytochrome P450 monooxygenase helB1 (EC 1.-.-.-), 1 protein
- Cytochrome P450 monooxygenase helB2 (EC 1.-.-.-), 1 protein
- Cytochrome P450 monooxygenase helB3 (EC 1.-.-.-), 1 protein
- Cytochrome P450 monooxygenase helB4 (EC 1.-.-.-), 1 protein
- Short chain dehydrogenase helC (EC 1.1.1.-), 1 protein
- Acyltransferase helD1 (EC 2.3.1.-), 1 protein
- Acyltransferase helD2 (EC 2.3.1.-), 1 protein
- 3-ketosteroid 1-dehydrogenase helE (EC 1.3.-.-), 1 protein
- Highly reducing polyketide synthase FUM1 (EC 2.3.1.-), 1 protein
- Acyl-CoA synthetase FUM10 (EC 6.2.1.-), 1 protein
- Tricarboxylate transporter FUM11, 1 protein
- NAD-dependent epimerase/dehydratase FUM13 (EC 1.1.1.-), 1 protein
- Nonribosomal peptide synthetase 8 (EC 6.3.2.-), 1 protein
- Palmitoyl-CoA ligase FUM16 (EC 6.2.1.-), 1 protein
- Sphingosine N-acyltransferase-like protein FUM17 (EC 2.3.1.-), 1 protein
- Ceramide Synthase FUM18 (EC 2.3.1.-), 1 protein
- Cytochrome P450 monooxygenase FUM2 (EC 1.-.-.-), 1 protein
- Dioxygenase FUM3 (EC 1.14.11.-), 1 protein
- Bifunctional cytochrome P450/NADPH--P450 reductase (EC 1.14.14.1, 1.6.2.4), 1 protein: an organic molecule + reduced [NADPH--hemoprotein reductase] + O2 = an alcohol + oxidized [NADPH--hemoprotein reductase] + H2O + H(+); 2 oxidized [cytochrome P450] + NADPH = 2 reduced [cytochrome P450] + NADP(+) + H(+)
- Dehydrogenase FUM7 (EC 1.14.11.-), 1 protein
- Aminotransferase FUM8 (EC 2.3.1.-), 1 protein
- Methyltransferase LUC1 (EC 2.1.1.-), 1 protein
- Cytochrome P450 monooxygenase LUC2 (EC 1.-.-.-), 1 protein
- Aldehyde dehydrogenase LUC3 (EC 1.2.1.3), 1 protein: an aldehyde + NAD(+) + H2O = a carboxylate + NADH + 2 H(+)
- Hybrid PKS-NRPS synthetase LUC5 (EC 2.3.1.-, 6.3.2.-), 1 protein
- Hydrolase LUC6 (EC 3.7.1.-), 1 protein
- Cytochrome P450 monooxygenase g430 (EC 1.-.-.-), 1 protein
- Highly reducing polyketide synthase g433 (EC 2.3.1.-), 1 protein
- Terpene cyclase ltmS (EC 5.4.99.-), 1 protein
- Ribosomally synthesized cyclic peptide phomopsin precursor gigA, 1 protein
- Hybrid PKS-NRPS synthetase gkaA (EC 2.3.1.-, 6.3.2.-), 1 protein
- Hexane cyclase gkaB (EC 5.5.1.-), 1 protein
- Trans-enoyl reductase gkaC (EC 1.-.-.-), 1 protein
- Alpha/beta hydrolase gkaG (EC 3.7.1.-), 1 protein
- Epoxidase gkaX (EC 1.14.-.-), 1 protein
- Cyclic ether formation enzyme gkaZ (EC 5.-.-.-), 1 protein
- Nonribosomal peptide synthetase gloA (EC 6.3.2.-), 1 protein
- 2-oxoglutarate-dependent dioxygenase gloC (EC 1.14.-.-), 1 protein
- Acyl-CoA ligase gloD (EC 6.2.1.-), 1 protein
- 2-oxoglutarate-dependent dioxygenase gloE (EC 1.14.-.-), 1 protein
- 2-oxoglutarate-dependent dioxygenase gloF (EC 1.14.-.-), 1 protein
- Transaminase gloG (EC 2.6.1.-), 1 protein
- Isopropyl malate synthase gloH (EC 2.3.3.13), 1 protein: 3-methyl-2-oxobutanoate + acetyl-CoA + H2O = (2S)-2-isopropylmalate + CoA + H(+)
- 3-isopropylmalate dehydrogenase gloI (EC 1.1.1.85), 1 protein: (2R,3S)-3-isopropylmalate + NAD(+) = 4-methyl-2-oxopentanoate + CO2 + NADH
- Aconitase gloJ (EC 4.2.1.-), 1 protein
- Highly reducing polyketide synthase gloL (EC 2.3.1.-), 1 protein
- 2-oxoglutarate-dependent dioxygenase gloM (EC 1.14.-.-), 1 protein
- Thioesterase gloN (EC 3.1.-.-), 1 protein
- Cytochrome P450 monooxygenase gloO (EC 1.-.-.-), 1 protein
- Cytochrome P450 monooxygenase gloP (EC 1.-.-.-), 1 protein
- Methyltransferase/ribosomally synthesized cyclic peptide gymnopeptides precursor gymMA1 (EC 2.1.1.-), 1 protein
- Hybrid PKS-NRPS synthetase iccA (EC 2.3.1.-, 6.3.2.-), 1 protein: L-tyrosine + holo-[ACP] + 7 malonyl-CoA + acetyl-CoA + 8 AH2 + 2 S-adenosyl-L-methionine + ATP + 4 H(+) = N-[(4E,6E,10S,12Z,14E)-6,10-dimethyl-3-oxohexadeca-4,6,12,14-tetraenoyl]-L-tyrosyl-[ACP] + 8 A + AMP + 2 S-adenosyl-L-homocysteine + 7 CO2 + diphosphate + 8 CoA + 6 H2O
- Trans-enoyl reductase iccB (EC 1.-.-.-), 1 protein: N-[(4E,6E,10S,12Z,14E)-6,10-dimethyl-3-oxohexadeca-4,6,12,14-tetraenoyl]-L-tyrosyl-[ACP] = (3E,5S)-3-[(2E,4E,8S,10E,12Z)-1-hydroxy-4,8-dimethyltetradeca-2,4,10,12-tetraen-1-ylidene]-5-[(4-hydroxyphenyl)methyl]pyrrolidine-2,4-dione + holo-[ACP] + H(+)
- Cytochrome P450 monooxygenase iccC (EC 1.-.-.-), 1 protein: (3E,5S)-3-[(2E,4E,8S,10E,12Z)-1-hydroxy-4,8-dimethyltetradeca-2,4,10,12-tetraen-1-ylidene]-5-[(4-hydroxyphenyl)methyl]pyrrolidine-2,4-dione + reduced [NADPH--hemoprotein reductase] + O2 = 3-[(2E,4E,8S,10E,12Z)-4,8-dimethyltetradeca-2,4,10,12-tetraenoyl]-4-hydroxy-5-(4-hydroxyphenyl)-1,2-dihydropyridin-2-one + oxidized [NADPH--hemoprotein reductase] + 2 H2O
- S-adenosyl-L-methionine-dependent Diels-Alderase iccD (EC 2.1.-.-), 1 protein: 3-[(2E,4E,8S,10E,12Z)-4,8-dimethyltetradeca-2,4,10,12-tetraenoyl]-4-hydroxy-5-(4-hydroxyphenyl)-1,2-dihydropyridin-2-one = 8-epi-ilicicolin H
- NADH-dependent flavin oxidoreductase iccE (EC 1.-.-.-), 1 protein: 8-epi-ilicicolin H = ilicicolin H
- Cytochrome P450 monooxygenase iccF (EC 1.-.-.-), 1 protein
- NADH-dependent flavin oxidoreductase iccG (EC 1.-.-.-), 1 protein
- Short-chain dehydrogenase iccH (EC 1.1.1.-), 1 protein
- Terpene cyclase idtB (EC 4.2.3.-), 1 protein
- Prenyltransferase idtC (EC 2.5.1.-), 1 protein
- Indole diterpene prenyltransferase idtF (EC 2.5.1.-), 1 protein
- Geranylgeranyl pyrophosphate synthase idtG (EC 2.5.1.-, 2.5.1.1, 2.5.1.29, 2.5.1.10), 1 protein: isopentenyl diphosphate + dimethylallyl diphosphate = (2E)-geranyl diphosphate + diphosphate; isopentenyl diphosphate + (2E)-geranyl diphosphate = (2E,6E)-farnesyl diphosphate + diphosphate; isopentenyl diphosphate + (2E,6E)-farnesyl diphosphate = (2E,6E,10E)-geranylgeranyl diphosphate + diphosphate
- FAD-dependent monooxygenase idtM (EC 1.-.-.-), 1 protein
- Cytochrome P450 monooxygenase idtP (EC 1.-.-.-), 1 protein
- Cytochrome P450 monooxygenase idtQ (EC 1.-.-.-), 1 protein
- NADH-dependent flavin oxidoreductase iliE (EC 1.-.-.-), 1 protein: 8-epi-ilicicolin H = ilicicolin H
- Methyltransferase/ribosomally synthesized cyclic peptide lentinulin A precursor ledMA (EC 2.1.1.-), 1 protein
- Prolyl oligopeptidase ledP (EC 3.4.21.26), 1 protein: Hydrolysis of Pro-|-Xaa >> Ala-|-Xaa in oligopeptides.
- Terpene cyclase ltmB (EC 4.2.3.-), 1 protein
- Prenyltransferase ltmC (EC 2.5.1.-), 1 protein
- Multifunctional prenyltransferase ltmE (EC 2.5.1.-), 1 protein
- Indole diterpene prenyltransferase ltmF (EC 2.5.1.-), 1 protein
- Cytochrome P450 monooxygenase ltmJ (EC 1.-.-.-), 1 protein
- Cytochrome P450 monooxygenase ltmP (EC 1.-.-.-), 1 protein
- Cytochrome P450 monooxygenase ltmQ (EC 1.-.-.-), 1 protein
- Hybrid PKS-NRPS synthetase mycA (EC 2.3.1.-, 6.3.2.-), 1 protein: L-leucine + 8 malonyl-CoA + 4 S-adenosyl-L-methionine + 9 NADPH + ATP + 12 H(+) = (5S)-5-(2-methylpropyl)-3-[(2E,6R,8E,10E,12E)-6,8,10,12-tetramethyltetradeca-2,8,10,12-tetraenoyl]-2,5-dihydro-1H-pyrrol-2-one + AMP + 4 S-adenosyl-L-homocysteine + 8 CO2 + diphosphate + 9 NADP(+) + 8 CoA + 7 H2O
- Diels-Alderase mycB (EC 5.5.1.-), 1 protein: (5S)-5-(2-methylpropyl)-3-[(2E,6R,8E,10E,12E)-6,8,10,12-tetramethyltetradeca-2,8,10,12-tetraenoyl]-2,5-dihydro-1H-pyrrol-2-one = (5S)-3-[(1S,2R,4aR,6R,8aS)-2-(but-2-en-2-yl)-3,4a,6-trimethyl-1,2,4a,5,6,7,8,8a-octahydronaphthalene-1-carbonyl]-5-(2-methylpropyl)-2,5-dihydro-1H-pyrrol-2-one; (5Z)-5-(2-methylpropylidene)-3-[(2E,6R,8E,10E,12E)-6,8,10,12-tetramethyltetradeca-2,8,10,12-tetraenoyl]-2,5-dihydro-1H-pyrrol-2-one = myceliothermophin E
- Trans-enoyl reductase mycC (EC 1.-.-.-), 1 protein: L-leucine + 8 malonyl-CoA + 4 S-adenosyl-L-methionine + 9 NADPH + ATP + 12 H(+) = (5S)-5-(2-methylpropyl)-3-[(2E,6R,8E,10E,12E)-6,8,10,12-tetramethyltetradeca-2,8,10,12-tetraenoyl]-2,5-dihydro-1H-pyrrol-2-one + AMP + 4 S-adenosyl-L-homocysteine + 8 CO2 + diphosphate + 9 NADP(+) + 8 CoA + 7 H2O
- Terpene cyclase nodB (EC 4.2.3.-), 1 protein
- Prenyl transferase nodC (EC 2.5.1.-), 1 protein
- Indole diterpene prenyltransferase nodD1 (EC 2.5.1.-), 1 protein
- Indole diterpene prenyltransferase nodD2 (EC 2.5.1.-), 1 protein
- Cytochrome P450 monooxygenase nodJ (EC 1.-.-.-), 1 protein
- FAD-dependent monooxygenase nodM (EC 1.-.-.-), 1 protein
- FAD-linked oxidoreductase nodO (EC 1.1.1.-), 1 protein
- Cytochrome P450 monooxygenase nodR (EC 1.-.-.-), 1 protein
- Cytochrome P450 monooxygenase nodW (EC 1.-.-.-), 1 protein
- Acetyl-coenzyme A transferase nodX (EC 2.-.-.-), 1 protein
- FAD-dependent monooxygenase nodY2 (EC 1.-.-.-), 1 protein
- Cytochrome P450 monooxygenase nodZ (EC 1.-.-.-), 1 protein
- Methyltransferase/ribosomally synthesized cyclic peptide omphalotin A precursor ophMA (EC 2.1.1.-), 1 protein
- Prolyl oligopeptidase ophP (EC 3.4.21.26), 1 protein: Hydrolysis of Pro-|-Xaa >> Ala-|-Xaa in oligopeptides.
- Flavin-dependent halogenase otaD (EC 1.14.14.-), 1 protein: ochratoxin B + FADH2 + chloride + O2 = ochratoxin A + FAD + 2 H2O
- Flavin-dependent halogenase otaD (EC 1.14.19.-), 1 protein: ochratoxin B + FADH2 + chloride + O2 = ochratoxin A + FAD + 2 H2O
- Terpene cyclase paxA (EC 5.4.99.-), 1 protein
- Terpene cyclase paxB (EC 4.2.3.-), 1 protein
- Prenyl transferase paxC (EC 2.5.1.-), 1 protein
- Indole diterpene prenyltransferase paxD (EC 2.5.1.-), 1 protein
- Geranylgeranyl pyrophosphate synthase paxG (EC 2.5.1.-, 2.5.1.1, 2.5.1.29, 2.5.1.10), 1 protein: isopentenyl diphosphate + dimethylallyl diphosphate = (2E)-geranyl diphosphate + diphosphate; isopentenyl diphosphate + (2E)-geranyl diphosphate = (2E,6E)-farnesyl diphosphate + diphosphate; isopentenyl diphosphate + (2E,6E)-farnesyl diphosphate = (2E,6E,10E)-geranylgeranyl diphosphate + diphosphate
- FAD-dependent monooxygenase paxM (EC 1.-.-.-), 1 protein
- Cytochrome P450 monooxygenase paxP (EC 1.-.-.-), 1 protein
- Cytochrome P450 monooxygenase paxQ (EC 1.-.-.-), 1 protein
- Cytochrome P450 monooxygenase PC-05 (EC 1.-.-.-), 1 protein
- Monooxygenase PC-14 (EC 1.-.-.-), 1 protein
- Short-chain dehydrogenase PC-15 (EC 1.1.1.-), 1 protein
- O-acetyltransferase PC-16 (EC 2.3.1.-), 1 protein
- Cytochrome P450 monooxygenase PC-20 (EC 1.-.-.-), 1 protein
- Cytochrome P450 monooxygenase PC-21 (EC 1.-.-.-), 1 protein
- Aromatic prenyl transferase PC-22 (EC 2.5.1.-), 1 protein
- Cytochrome P450 monooxygenase PC-23 (EC 1.-.-.-), 1 protein
- Terpene cyclase penA (EC 5.4.99.-), 1 protein
- Terpene cyclase penB (EC 4.2.3.-), 1 protein
- Prenyl transferase penC (EC 2.5.1.-), 1 protein
- Indole diterpene prenyltransferase penD (EC 2.5.1.-), 1 protein
- FAD-dependent monooxygenase penM (EC 1.-.-.-), 1 protein
- FAD-linked oxidoreductase penO (EC 1.1.1.-), 1 protein
- Cytochrome P450 monooxygenase penP (EC 1.-.-.-), 1 protein
- Cytochrome P450 monooxygenase penQ (EC 1.-.-.-), 1 protein
- Monooxygenase penA (EC 1.-.-.-), 1 protein
- Cytochrome P450 monooxygenase penB (EC 1.-.-.-), 1 protein
- O-methyltransferase penC (EC 2.1.1.-), 1 protein
- Short chain dehydrogenase penD (EC 1.1.1.-), 1 protein: yaequinolone D + NADPH + H(+) = penigequinolone A + NADP(+) + H2O; yaequinolone D + NADPH + H(+) = penigequinolone B + NADP(+) + H2O
- FAD-dependent monooxygenase penE (EC 1.-.-.-), 1 protein: [(1'E)-3'-hydroxy-3',7'-dimethylocta-1',6'-dien-1'-yl]-quinolinone B + NADPH + O2 + H(+) = [(1'E)-5'-(3',3'-dimethyloxiran-2'-yl)-3'-hydroxy-3'-methylpent-1'-en-1'-yl]-quinolinone B + NADP(+) + H2O
- Quinolone epoxide rearrangement protein penF (EC 4.2.1.-), 1 protein: [(1'E)-5'-(3',3'-dimethyloxiran-2'-yl)-3'-hydroxy-3'-methylpent-1'-en-1'-yl]-quinolinone B = yaequinolone D
- Prenyltransferase penG (EC 2.5.1.-), 1 protein: yaequinolone E + dimethylallyl diphosphate + H2O = [(1'E)-3'-hydroxy-3',7'-dimethylocta-1',6'-dien-1'-yl]-quinolinone B + diphosphate
- FAD-linked oxidoreductase penH (EC 1.1.99.-), 1 protein: peniprequinolone + A = yaequinolone E + AH2
- Prenyltransferase penI (EC 2.5.1.-), 1 protein: quinolinone B + dimethylallyl diphosphate = peniprequinolone + diphosphate
- Epoxide hydrolase penJ (EC 3.-.-.-), 1 protein: [(1'E)-5'-(3',3'-dimethyloxiran-2'-yl)-3'-hydroxy-3'-methylpent-1'-en-1'-yl]-quinolinone B = yaequinolone C
- O-methyltransferase penK (EC 2.1.1.-), 1 protein
- Cyclopenase penL (EC 4.1.99.-), 1 protein: (-)-cyclopenine = viridicatin + methyl isocyanate + H(+); (-)-4'-methoxycyclopenine = 4'-methoxyviridicatin + methyl isocyanate + H(+)
- Iron/alpha-ketoglutarate-dependent dioxygenase penM (EC 1.14.11.-), 1 protein: (-)-cyclopeptine + 2-oxoglutarate + O2 = (Z)-dehydrocyclopeptine + succinate + CO2 + H2O; (Z)-dehydrocyclopeptine + 2-oxoglutarate + O2 = (-)-cyclopenine + succinate + CO2; (-)-4'-methoxycyclopeptine + 2-oxoglutarate + O2 = (Z)-4'-methoxydehydrocyclopeptine + succinate + CO2 + H2O; (Z)-4'-methoxydehydrocyclopeptine + 2-oxoglutarate + O2 = (-)-4'-methoxycyclopenine + succinate + CO2
- Nonribosomal peptide synthetase penN (EC 6.3.2.-, 6.3.2.40), 1 protein: O-methyl-L-tyrosine + anthranilate + S-adenosyl-L-methionine + 2 ATP = (-)-4'-methoxycyclopeptine + 2 AMP + S-adenosyl-L-homocysteine + 2 diphosphate + 2 H(+); anthranilate + L-phenylalanine + S-adenosyl-L-methionine + 2 ATP = cyclopeptine + 2 AMP + S-adenosyl-L-homocysteine + 2 diphosphate + 2 H(+)
- Polyketide synthase-nonribosomal peptide synthetase phmA (EC 2.3.1.-, 6.3.2.-), 1 protein
- Cytochrome P450 monooxygenase phmB (EC 1.-.-.-), 1 protein
- FAD-linked oxidoreductase phmC (EC 1.-.-.-), 1 protein
- Diels-Alderase phmD (EC 5.5.1.-), 1 protein
- Trans-enoyl reductase phmE (EC 1.-.-.-), 1 protein
- Short-chain dehydrogenase/reductase phmF (EC 1.1.1.-), 1 protein
- Hydrolase phmG (EC 3.7.1.-), 1 protein
- Highly reducing polyketide synthase sthA (EC 2.3.1.-), 1 protein: 7 malonyl-CoA + acetyl-CoA + 10 AH2 + 5 S-adenosyl-L-methionine + 2 H(+) = dehydroprobetaenone I + 10 A + 5 S-adenosyl-L-homocysteine + 7 CO2 + 8 CoA + 6 H2O
- FAD-linked oxidoreductase sthB (EC 1.-.-.-), 1 protein: betaenone C = betaenone A; stemphyloxin I = stemphyloxin II
- Short-chain dehydrogenase/reductase sthC (EC 1.1.1.-), 1 protein: dehydroprobetaenone I + AH2 = probetaenone I + A; betaenone C + AH2 = betaenone B + A
- Cytochrome P450 monooxygenase sthD (EC 1.-.-.-), 1 protein: betaenone A + NADPH + O2 + H(+) = stemphyloxin II + NADP(+) + H2O; betaenone C + NADPH + O2 + H(+) = stemphyloxin I + NADP(+) + H2O
- Trans-enoyl reductase sthE (EC 1.-.-.-), 1 protein: 7 malonyl-CoA + acetyl-CoA + 10 AH2 + 5 S-adenosyl-L-methionine + 2 H(+) = dehydroprobetaenone I + 10 A + 5 S-adenosyl-L-homocysteine + 7 CO2 + 8 CoA + 6 H2O
- Cytochrome P450 monooxygenase sthF (EC 1.-.-.-), 1 protein: dehydroprobetaenone I + NADPH + O2 + H(+) = epoxybetaenone + NADP(+) + H2O; dehydroprobetaenone I + 3 NADPH + 3 O2 + 3 H(+) = betaenone C + 3 NADP(+) + 3 H2O; probetaenone I + 3 NADPH + 3 O2 + 3 H(+) = betaenone B + 3 NADP(+) + 3 H2O
- Oligopeptidase PhomG' (EC 3.4.24.-), 1 protein
- Ribosomally synthesized cyclic peptide phomopsin precursor phomA, 1 protein
- Ribosomally synthesized cyclic peptide phomopsin precursor phomA', 1 protein
- Oligopeptidase PhomG (EC 3.4.24.-), 1 protein
- Methyltransferase phomM (EC 2.1.1.-), 1 protein
- Methyltransferase phomM' (EC 2.1.1.-), 1 protein
- Peptidase S41 family protein phomP1 (EC 3.4.-.-), 1 protein
- Peptidase S41 family protein phomP1' (EC 3.4.-.-), 1 protein
- Tyrosinase-like protein phomQ1 (EC 1.14.18.-), 1 protein
- Tyrosinase-like protein phomQ1' (EC 1.14.18.-), 1 protein
- Tyrosinase-like protein phomQ2 (EC 1.14.18.-), 1 protein
- UstYa family oxidase phomYa (EC 1.-.-.-), 1 protein
- UstYa family oxidase phomYb (EC 1.-.-.-), 1 protein
- UstYa family oxidase phomYc (EC 1.-.-.-), 1 protein
- UstYa family oxidase phomYc' (EC 1.-.-.-), 1 protein
- UstYa family oxidase phomYd (EC 1.-.-.-), 1 protein
- UstYa family oxidase phomYd' (EC 1.-.-.-), 1 protein
- UstYa family oxidase phomYe (EC 1.-.-.-), 1 protein
- Diels-Alderase gNR600 (EC 5.5.1.-), 1 protein
- Trans-enoyl reductase prlC (EC 1.-.-.-), 1 protein
- Hybrid PKS-NRPS synthetase prlS (EC 2.3.1.-, 6.3.2.-), 1 protein
- Terpene cyclase ptmA (EC 5.4.99.-), 1 protein
- Terpene cyclase ptmB (EC 4.2.3.-), 1 protein
- Prenyl transferase ptmC (EC 2.5.1.-), 1 protein
- Indole diterpene prenyltransferase ptmD (EC 2.5.1.-), 1 protein
- Aromatic prenyl transferase ptmE (EC 2.5.1.-), 1 protein
- Short-chain dehydrogenase ptmH (EC 1.1.1.-), 1 protein
- Penitrem biosynthesis cluster 1 protein I, 1 protein
- Cytochrome P450 monooxygenase ptmJ (EC 1.-.-.-), 1 protein
- Cytochrome P450 monooxygenase ptmK (EC 1.-.-.-), 1 protein
- Cytochrome P450 monooxygenase ptmG (EC 1.-.-.-), 1 protein
- FAD-dependent monooxygenase ptmM (EC 1.-.-.-), 1 protein
- Monooxygenase ptmN (EC 1.-.-.-), 1 protein
- FAD-linked oxidoreductase ptmO (EC 1.1.1.-), 1 protein
- Cytochrome P450 monooxygenase ptmP (EC 1.-.-.-), 1 protein
- Cytochrome P450 monooxygenase ptmQ (EC 1.-.-.-), 1 protein
- NmrA-like family domain-containing oxidoreductase ptmS (EC 1.-.-.-), 1 protein
- Cytochrome P450 monooxygenase ptmU (EC 1.-.-.-), 1 protein
- O-acetyltransferase ptmV (EC 2.3.1.-), 1 protein
- Hybrid PKS-NRPS synthetase pydA (EC 2.3.1.-, 6.3.2.-), 1 protein
- Hexane cyclase pydB (EC 5.5.1.-), 1 protein
- Trans-enoyl reductase pydC (EC 1.-.-.-), 1 protein
- Medium chain reductase pydE (EC 1.-.-.-), 1 protein
- Alpha/beta hydrolase pydG (EC 3.7.1.-), 1 protein
- Epoxidase pydX (EC 1.14.-.-), 1 protein
- Pericyclase pydY (EC 5.-.-.-), 1 protein
- Cyclic ether formation enzyme pydZ (EC 5.-.-.-), 1 protein
- Hybrid PKS-NRPS synthetase ucsA (EC 2.3.1.-, 6.3.2.-), 1 protein
- Methyltransferase ucsB (EC 2.1.1.-), 1 protein
- Alpha/beta hydrolase ucsC (EC 3.7.1.-), 1 protein
- Short-chain dehydrogenase/reductase ucsE (EC 1.1.-.-), 1 protein
- 2-oxoglutarate-dependent dioxygenase ucsF (EC 1.14.11.-), 1 protein
- Pyrroline-5-carboxylate reductase ucsG (EC 1.5.1.-), 1 protein
- Diels-Alderase ucsH (EC 5.5.1.-), 1 protein
- Medium chain reductase/dehydrogenase ucsI (EC 1.-.-.-), 1 protein
- Oxidase ucsJ (EC 1.-.-.-), 1 protein
- Cytochrome P450 monooxygenase ucsK (EC 1.-.-.-), 1 protein
- Trans-enoyl reductase ucsL (EC 1.-.-.-), 1 protein
- O-methyltransferase pyiA (EC 2.1.1.-), 1 protein
- Acetyltransferase pyiB (EC 2.3.1.-), 1 protein
- Trans-enoyl reductase pyiC (EC 1.-.-.-), 1 protein
- Pyrichalasin C-18 hydroxylase (EC 1.-.-.-), 1 protein
- Hydrolase pyiE (EC 3.7.1.-), 1 protein
- Diels-Alderase pyiF (EC 5.5.1.-), 1 protein
- Pyrichalasin C-7 hydroxylase (EC 1.-.-.-), 1 protein
- Short-chain dehydrogenase/reductase pyiH (EC 1.1.1.-), 1 protein
- Polyketide synthase-nonribosomal peptide synthetase pyiS (EC 2.3.1.-, 6.3.2.-), 1 protein
- FAD-dependent monooxygenase SAT1 (EC 1.-.-.-), 1 protein
- Ankyrin repeat domain-containing protein SAT10, 1 protein
- Cytochrome P450 monooxygenase SAT11 (EC 1.-.-.-), 1 protein
- Putative 15-O-acetyltransferase SAT12 (EC 2.3.2.-), 1 protein
- Highly reducing polyketide synthase SAT13 (EC 2.3.1.-), 1 protein
- Putative O-acetyltransferase SAT14 (EC 2.3.1.-), 1 protein
- Trichothecene 15-O-acetyltransferase SAT16 (EC 2.3.1.-), 1 protein
- Taurine hydroxylase-like protein SAT17 (EC 1.-.-.-), 1 protein
- O-methyltransferase SAT18 (EC 2.1.1.-), 1 protein
- Acetyltransferase (EC 2.3.1.-), 1 protein
- Short-chain dehydrogenase/reductase SAT2 (EC 1.-.-.-), 1 protein
- Short-chain dehydrogenase/reductase SAT3 (EC 1.-.-.-), 1 protein
- Satratoxin biosynthesis SC1 cluster protein 4, 1 protein
- O-acetyltransferase SAT5 (EC 2.3.1.-), 1 protein
- Probable trichothecene esterase SAT6 (EC 3.1.1.-), 1 protein
- FAD-dependent monooxygenase SAT7 (EC 1.-.-.-), 1 protein
- Non-reducing polyketide synthase SAT8 (EC 2.3.1.-), 1 protein
- Probable epoxidase scpX (EC 1.14.-.-), 1 protein
- Probable pericyclase scpY (EC 5.-.-.-), 1 protein
- Probable cyclic ether formation enzyme scpZ (EC 5.-.-.-), 1 protein
- Non-canonical non-ribosomal peptide synthetase SDG1 (EC 1.2.1.-), 1 protein
- Highly reducing polyketide synthase VmS6 (EC 2.3.1.-), 1 protein
- SDP1 cyclo-dipeptide biosynthesis cluster protein VmS7, 1 protein
- MFS-type transporter VmS9, 1 protein
- Cytochrome P450 monooxygenase sirB (EC 1.-.-.-), 1 protein
- Cytochrome P450 monooxygenase sirC (EC 1.-.-.-), 1 protein
- 4-O-dimethylallyl-L-tyrosine synthase (EC 2.5.1.122), 1 protein: L-tyrosine + dimethylallyl diphosphate = 4-O-dimethylallyl-L-tyrosine + diphosphate
- Cytochrome P450 monooxygenase sirE (EC 1.-.-.-), 1 protein
- Glutathione S-transferase sirG (EC 2.5.1.18), 1 protein: RX + glutathione = an S-substituted glutathione + a halide anion + H(+)
- Acetyltransferase sirH (EC 2.3.1.-), 1 protein
- Probable aminotransferase sirI (EC 2.6.1.-), 1 protein
- Dipeptidase sirJ (EC 3.4.13.19), 1 protein: an L-aminoacyl-L-amino acid + H2O = 2 an L-alpha-amino acid
- O-methyltransferase sirM (EC 2.1.1.-), 1 protein
- N-methyltransferase sirN (EC 2.1.1.-), 1 protein
- Oxidoreductase sirO (EC 1.1.1.-), 1 protein
- Nonribosomal peptide synthetase sirP (EC 6.3.2.-), 1 protein
- Short chain dehydrogenase sirQ (EC 1.-.-.-), 1 protein
- Short chain dehydrogenase sirR (EC 1.-.-.-), 1 protein
- Short chain dehydrogenase sirS (EC 1.-.-.-), 1 protein
- Thioredoxin reductase sirT (EC 1.8.1.-), 1 protein
- Strobilurin A biosynthesis cluster protein l1, 1 protein
- Highly reducing polyketide synthase stpks1 (EC 2.3.1.-), 1 protein
- Strobilurin A biosynthesis cluster protein r1, 1 protein
- Phenylalanine ammonia-lyase str11 (EC 4.3.1.24), 1 protein: L-phenylalanine = (E)-cinnamate + NH4(+)
- Methyltransferase str2 (EC 2.1.1.-), 1 protein
- Methyltransferase str3 (EC 2.1.1.-), 1 protein
- Dehydrogenase str4 (EC 1.1.-.-), 1 protein
- Beta-lactamase-like protein str5 (EC 3.5.-.-), 1 protein
- Beta-lactamase-like protein str6 (EC 3.5.-.-), 1 protein
- Aldo-keto reductase str7 (EC 1.1.1.-), 1 protein
- Dioxygenase str8 (EC 1.14.-.-), 1 protein
- FAD-dependent monooxygenase str9 (EC 1.-.-.-), 1 protein
- Highly reducing polyketide synthase stmA (EC 1.-.-.-, 2.3.1.-), 1 protein
- Non-reducing polyketide synthase stmB (EC 2.3.1.-), 1 protein
- UDP-glycosyltransferase stmC (EC 2.4.1.-), 1 protein: stromemycin aglycone + UDP-alpha-D-glucose = stromemycin + UDP + H(+); exophillate aglycone + UDP-alpha-D-glucose = exophillate + UDP + H(+)
- Terpene cyclase terB (EC 4.2.3.-), 1 protein
- Prenyltransferase terC (EC 2.5.1.-), 1 protein
- Indole diterpene prenyltransferase terF (EC 2.5.1.-), 1 protein
- Cytochrome P450 monooxygeanse terK (EC 1.-.-.-), 1 protein
- FAD-dependent monooxygeanse terM (EC 1.-.-.-), 1 protein
- Cytochrome P450 monooxygeanse terP (EC 1.-.-.-), 1 protein
- Cytochrome P450 monooxygeanse terQ (EC 1.-.-.-), 1 protein
- Terpene cyclase terS (EC 5.4.99.-), 1 protein
- Ribosomally synthesized cyclic peptide ustiloxin B precursosr, 1 protein
- Flavin-containing monooxygenase ustF1 (EC 1.8.-.-), 1 protein
- Glutathione hydrolase (EC 3.4.19.13, 2.3.2.2), 1 protein: an N-terminal (5-L-glutamyl)-[peptide] + an alpha-amino acid = 5-L-glutamyl amino acid + an N-terminal L-alpha-aminoacyl-[peptide]; glutathione + H2O = L-cysteinylglycine + L-glutamate; an S-substituted glutathione + H2O = an S-substituted L-cysteinylglycine + L-glutamate
- Peptidase S41 family protein ustP (EC 3.4.-.-), 1 protein
- Highly reducing polyketide synthase verA (EC 2.3.1.-), 1 protein
- Methyltransferase verB (EC 2.1.1.-), 1 protein
- FAD-dependent monooxygenase verC1 (EC 1.-.-.-), 1 protein
- FAD-dependent monooxygenase verC2 (EC 1.-.-.-), 1 protein
- Acyl-CoA N-acyltransferase verG (EC 2.3.1.-), 1 protein
- Cytochrome P450 monooxygenase verH (EC 1.-.-.-), 1 protein
- Terpene cyclase verU1 (EC 5.4.99.-), 1 protein
- Verrucosidin biosynthesis cluster protein U2, 1 protein
- Verrucosidin biosynthesis cluster protein U3, 1 protein
- Cytochrome P450 monooxygenase verB (EC 1.-.-.-), 1 protein
- Cytochrome P450 monooxygenase verC (EC 1.-.-.-), 1 protein
- Glutathione S-transferase verG (EC 2.5.1.18), 1 protein: RX + glutathione = an S-substituted glutathione + a halide anion + H(+)
- Aminotransferase verI (EC 2.6.1.-), 1 protein
- Dipeptidase verJ (EC 3.4.13.19), 1 protein: an L-aminoacyl-L-amino acid + H2O = 2 an L-alpha-amino acid
- Gamma-glutamyl cyclotransferase verK (EC 4.3.2.9), 1 protein: an alpha-(gamma-L-glutamyl)-L-amino acid = 5-oxo-L-proline + an L-alpha-amino acid
- Cytochrome P450 monooxygenase verL (EC 1.-.-.-), 1 protein
- O-methyltransferase verK (EC 2.1.1.-), 1 protein
- Nonribosomal peptide synthetase verP (EC 6.3.2.-), 1 protein
- Thioredoxin reductase verT (EC 1.8.1.-), 1 protein
- N-methyltransferase verN (EC 2.1.1.-), 1 protein
- Copper amine oxidase vicK1 (EC 1.4.3.-), 1 protein
- UstYa family oxidase VicYa (EC 1.-.-.-), 1 protein
- UstYa family oxidase VicYb (EC 1.-.-.-), 1 protein
- UstYa family oxidase VicYc (EC 1.-.-.-), 1 protein
- Ribosomally synthesized cyclic peptide victorin precursosr vicA1, 1 protein
- Serine protease vicPa (EC 3.4.-.-), 1 protein
- Serine protease vicPb (EC 3.4.-.-), 1 protein
- Alpha/beta hydrolase xenA (EC 3.7.1.-), 1 protein
- Cyclic ether formation enzyme xenC (EC 5.-.-.-), 1 protein
- Epoxidase xenD (EC 1.14.-.-), 1 protein
- Hybrid PKS-NRPS synthetase xenE (EC 2.3.1.-, 6.3.2.-), 1 protein
- Hexane cyclase xenF (EC 5.5.1.-), 1 protein
- Trans-enoyl reductase xenG (EC 1.-.-.-), 1 protein
